Reaction: NADH + 2 H(+) + (2E,6E)-farnesoate = (2E,6E)-farnesal + NAD(+) + H2O
Mass and charge balanced.

The same reaction in each source database:
- KEGG: 2-trans,6-trans-Farnesal + NAD+ + H2O <=> Farnesoic acid + NADH + H+
- MetaCyc: (2E,6E)-farnesal + NAD+ + H2O => (2E,6E)-farnesoate + NADH + 2 H+
- Rhea: (2E,6E)-farnesal + NAD(+) + H2O = (2E,6E)-farnesoate + NADH + 2 H(+)
- ModelSEED: H2O + NAD + 2-trans,6-trans-Farnesal = NADH + 2 H+ + Farnesoic acid

Names: farnesal:NAD+ oxidoreductase; RXN-11619.c; aldehyde dehydrogenase (NAD(+)); farnesal dehydrogenase
EC numbers: 1.2.1.3 (aldehyde dehydrogenase (NAD(+))); 1.2.1.94 (farnesal dehydrogenase)
Source identifiers: KEGG R08146, MetaCyc RXN-11619, Rhea 24216, ModelSEED rxn19111
MetaNetX MNXR111724
